Glycerolipid metabolism in an organism that the file does not name
Subsystem of Published model iPP668, a genome-scale metabolic model of an organism that the file does not name. It holds 5 reactions.
The model file names no subsystems; reactions are grouped by the subsystem or pathway that their identifiers have in BiGG, VMH, KEGG or MetaCyc, so a group may be only a fragment of its pathway.

1. Alcohol dehydrogenase  glycerol  NADP, EC 1.1.1.2, 1.1.1.21, 1.1.1.372
   glyald + h + nadph → glyc + nadp  (cytoplasm)

2. Glycerol dehydrogenase  NADP dependent, EC 1.1.1.156
   glyc + nadp → dha + h + nadph  (cytoplasm)

3. Phosphatidylcholine diacylglycerol acyltransferase
   12dgr_PP + pc_PP → 1agpc_PP + triglyc_PP  (cytoplasm)

4. Glycerol 3 phosphate dehydrogenase  NAD   mitochondrial, EC 1.1.1.8, 1.1.1.94
   dhap + h + nadh → glyc3p + nad  (mitochondria)

5. Glycerol 3 phosphate dehydrogenase  FAD   mitochondrial, EC 1.1.5.3, 1.1.99.5
   fad + glyc3p → dhap + fadh2  (mitochondria)